RAC-gamma serine/threonine-protein kinase (gene AKT3, UniProt Q9Y243, HMDBP01363, locus 1q44); also called PKB gamma, Protein kinase Akt-3, Protein kinase B gamma, RAC-PK-gamma, STK-2

Organism: Homo sapiens
Type: enzyme
EC: 2.7.11.1
Location: Cytoplasm; Peripheral membrane protein; Membrane
General function: Involved in protein serine/threonine kinase activity
Specific function: IGF-1 leads to the activation of AKT3, which may play a role in regulating cell survival. Capable of phosphorylating several known proteins. Truncated isoform 2/PKB gamma 1 without the second serine phosphorylation site could still be stimulated but to a lesser extent
Domains: PH (PF00169), Pkinase (PF00069), Pkinase_C (PF00433)

Associated metabolites
Adenosine triphosphate; ADP

Gene Ontology
Function: catalytic activity; protein serine/threonine kinase activity; protein kinase activity; adenyl ribonucleotide binding; nucleoside binding; kinase activity; purine nucleoside binding; transferase activity, transferring phosphorus-containing groups; transferase activity; adenyl nucleotide binding; atp binding; binding
Process: phosphorylation; metabolic process; protein amino acid phosphorylation; phosphate metabolic process; phosphorus metabolic process; cellular metabolic process

References
PMID 15489334, PMID 16710414, PMID 11230166, PMID 17525332, PMID 17344846, PMID 9512493, PMID 20059950, PMID 19713527, PMID 10092583, PMID 10208883, PMID 10491192, PMID 11387345, PMID 11707444, PMID 11839817